Pathway figure: Comprehensive overview of therapeutic epicardial activation techniques to promote cardiac repair and regeneration
Paper: Epicardial cell activation as a paradigm shift in cardiac repair and regeneration. Roberto Vanni, et al. Stem Cells Transl Med. 2026 Feb;15(2). PMC12907021, F3

Caption: Comprehensive overview of therapeutic epicardial activation techniques to promote cardiac repair and regeneration. Small molecule therapies (bottom left) involve epicardial administration of compounds such as Wnt modulators, Hedgehog (Hh) agonists, sulfonyl-hydrazone (Shz) molecules, and α4-integrin antagonists. Gene therapy (bottom center) approaches deliver genetic material directly to the epicardium through injection or gene painting. On the right side, cellular therapy includes epicardial application of mesenchymal cells, c-kit+ cells, or implantation of atrial appendage micrografts. Biomaterial-based strategies, depicted in the upper half, encompass injectable hydrogels and epicardial patches, both enable localized delivery of therapeutic agents such as drugs, cells, and growth factors. Collectively, these interventions aim to induce epicardial epithelial-to-mesenchymal transition (EMT), enhance neovascularization, stimulate paracrine signaling, promote cell proliferation, and modulate inflammation. Improvement of electrical conductivity is a feature specific to biomaterial-based approaches, while the epicardial patches specifically provide mechanical support. Together, these strategies converge on reactivating developmental pathways in the epicardium to enhance survival, foster regeneration, and restore the functional performance of the injured heart. Epicardial activation, in turn, directly and indirectly influences the myocardial response to injury, contributing to its recruitment and participation in the reparative process. Created in https://BioRender.com
